Richards2016 - Genome-scale metabolic reconstruction of Methanococcus maripaludis (iMR539) (BioModels BIOMD0000001099): N-Linked Glycosylation in Bacteria
Organism: Methanococcus maripaludis
2 reactions and 1 gene.

1. UDP-N-acetyl-D-glucosamine 4-epimerase, EC 5.1.3.7
   UDP-N-acetylglucosamine <-> UDP-N-acetyl-D-galactosamine  (cytosol)
   Genes: MMP1090

2. UDPglucose 4-epimerase, EC 5.1.3.2
   UDP-glucose <-> UDP-galactose  (cytosol)
   Genes: MMP1090